Tyrosine-protein kinase CSK (gene CSK, UniProt Q0VBZ0, BMDBP00203)

Organism: Bos taurus
Type: enzyme
EC: 2.7.10.4
General function: Involved in ATP binding
Specific function: Non-receptor tyrosine-protein kinase that plays an important role in the regulation of cell growth, differentiation, migration and immune response. Phosphorylates tyrosine residues located in the C-terminal tails of Src-family kinases (SFKs) including LCK, SRC, HCK, FYN, LYN, CSK or YES1. Upon tail phosphorylation, Src-family members engage in intramolecular interactions between the phosphotyrosine tail and the SH2 domain that result in an inactive conformation. To inhibit SFKs, CSK is recruited to the plasma membrane via binding to transmembrane proteins or adapter proteins located near the plasma membrane. Suppresses signaling by various surface receptors, including T-cell receptor (TCR) and B-cell receptor (BCR) by phosphorylating and maintaining inactive several positive effectors such as FYN or LCK (By similarity).

Associated metabolites:
ADP; Phosphate